imidacloprid
Gallus gallus, Comparative Toxicogenomics Database, MeSH C082359

Imidacloprid results in decreased expression of mRNA:
- CDH2, CLDN12, CTNNB1, CTNND1, GATA4, GJA1, KDR, TBX5 (PMID 27792329)
- BMP4, CCND1, CDKN1A, GLI1, NEUROG2, PAX6, SHH (PMID 27444676)

Imidacloprid results in decreased expression of protein:
- CDH2, GATA4, GATA5, GATA6, NKX2.5, TBX5 (PMID 27792329)
- PAX7, SMAD1, SMAD5 (PMID 27444676)

Imidacloprid results in increased expression of mRNA:
- CDH1, OCLN, VCL, WNT3A (PMID 27792329)
- CASP9, GJA1 (PMID 27444676)

Imidacloprid results in increased expression of protein:
- CDH1 (PMID 27792329)

Interactions in context:
- imidacloprid results in increased cleavage of and results in increased expression of CASP3 protein (PMID 27444676)

Effects on cell and tissue processes:
- imidacloprid results in increased activation of cysteine-type endopeptidase activity involved in apoptotic process, in Embryo, Nonmammalian, Neural Tube (PMID 27444676)
- imidacloprid results in decreased cell migration involved in heart development, in Embryo, Nonmammalian, Heart, Embryonic Stem Cells (PMID 27792329)
- imidacloprid results in decreased cell population proliferation, in Embryo, Nonmammalian, Neural Tube (PMID 27444676)
- imidacloprid affects epithelial to mesenchymal transition, in Embryo, Nonmammalian (PMID 27792329)
- imidacloprid results in decreased neural plate development, in Embryo, Nonmammalian, Neural Tube (PMID 27444676)
- imidacloprid results in decreased neurogenesis, in Embryo, Nonmammalian, Neural Tube (PMID 27444676)
- imidacloprid results in decreased neuron differentiation, in Embryo, Nonmammalian, Neural Tube (PMID 27444676)
